Organism: Escherichia coli K-12

## Transport
L-Proline [Periplasmic Space] + Adenosine triphosphate [Cytosol] + Water [Cytosol] => L-Proline [Cytosol] + Adenosine diphosphate [Cytosol] + Phosphate [Cytosol] + Hydrogen Ion [Cytosol]; enzyme in Inner Membrane

## Subunits
Glycine betaine/L-proline transport ATP-binding protein proV (proV, UniProt P14175), 2 copies. Involved in a multicomponent binding-protein-dependent transport system for glycine betaine/L-proline.
Glycine betaine/L-proline transport system permease protein proW (proW, UniProt P14176), 2 copies. Involved in transporter activity. Involved in a multicomponent binding-protein-dependent transport system for glycine betaine/L-proline.
Glycine betaine-binding periplasmic protein (proX, UniProt P0AFM2). Involved in transporter activity. Member of a multicomponent binding-protein-dependent transport system (the proU transporter) which serves as the glycine betaine/L-proline transporter.

Enzyme or complex: glycine betaine / proline ABC transporter